Stk39 (MGI:MGI:1858416)
GO-CAM causal activity model. Organism: Mus musculus.

Annotated activities:
- G1JLS7 acts causally upstream of or within negative regulation of potassium ion transmembrane transport [PMID 24133122]
- Stk39 acts causally upstream of or within monoatomic ion homeostasis [PMID 21907141]
- Stk39 acts causally upstream of or within regulation of inflammatory response [PMID 21705622]
- Stk39 acts causally upstream of or within regulation of blood pressure [PMID 21907141]
- G1JLS7 acts causally upstream of or within negative regulation of protein phosphorylation [PMID 21907141]
- Stk39 has protein binding; input Slc12a1 [PMID 12386165, PMID 24133122]
- G1JLS7 has protein binding; input Slc12a1 [PMID 24133122]
- PR:000044370 has protein binding; input Slc12a1 [PMID 24133122]
- Stk39 has protein kinase activity; input Slc12a1 [PMID 21907141]
- Stk39 has protein kinase activity; input Slc12a3 [PMID 21907141]
Other statements:
- Stk39 (located in apical plasma membrane) [PMID 12386165]
- Stk39 (located in basolateral plasma membrane) [PMID 12386165]
- Stk39 (located in membrane) [PMID 12386165]